Regulon: RutR regulon
Organism: Serratia proteamaculans 568
Source: RegPrecise 3
Regulator type: Transcription factor
Regulation mode: repressor
Size: 7 genes in 2 operons
Method: comparative genomics reconstruction; positions are relative to the first gene's start codon
Biological process: Pyrimidine utilization
Effector: Uracil
Regulator family: TetR
Regulator locus tag: Spro_1824
Regulog: RutR - Enterobacteriales

Regulated operons:
Operon rutR
  Site: AACAGACCATTTGGTCAAAA at -118 (score 5)
  rutR (Spro_1824): Transcriptional regulator RutR of pyrimidine catabolism, TetR family
Operon rutA-rutB-rutC-rutD-rutF-rutG
  Site: TTTTGACCAAATGGTCTGTT at -187 (score 5.8)
  rutA (Spro_1823): Pyrimidine oxygenase
  rutB (Spro_1822): Peroxyureidoacrylate / ureidoacrylate amido hydrolase
  rutC (Spro_1821): Aminoacrylate peracid reductase
  rutD (Spro_1820): Aminoacrylate hydrolase
  rutF (Spro_1819): Flavin reductase
  rutG (Spro_1818): Uracil permease
